Causal activity model. Organism: Mus musculus.

1. activity of Frey1 [PMID 36787362]
   occurs in: testis [PMID 36787362]
   is causally upstream of or within step 2 (gene expression) [PMID 36787362]
2. gene expression
   multiple acrosomal membrane proteins involved in fertilization
3. activity of Frey1 [PMID 36787362]
   occurs in: sperm [PMID 36787362]
   is causally upstream of or within protein ubiquitination [PMID 36787362]
4. activity of Frey1 [PMID 36787362]
   occurs in: sperm [PMID 36787362]
   is causally upstream of or within step 5 (gene expression) [PMID 36787362]
5. gene expression
   knockout sperm show upregulated chaperones related to ER-associated degradation (ERAD)
6. activity of Frey1 [PMID 36787362]
   is causally upstream of or within single fertilization [PMID 36787362]
7. activity of Frey1 [PMID 36787362]
   is causally upstream of or within fusion of sperm to egg plasma membrane involved in single fertilization [PMID 36787362]
8. activity of Frey1 [PMID 36787362]
   occurs in: early spermatid [PMID 36787362]
9. activity of Frey1 [PMID 36787362]
   occurs in: membrane [PMID 36787362]
10. activity of Frey1 [PMID 36787362]
   is causally upstream of or within step 11 (protein stabilization) [PMID 36787362]
11. protein stabilization
   non-catalytic subunits of the oligosaccharyltransferase (OST) complex
12. activity of Frey1 [PMID 36787362]
   is causally upstream of or within protein N-linked glycosylation [PMID 36787362]
13. activity of Frey1 [PMID 36787362]
   is causally upstream of or within spermatid development [PMID 36787362]

Gene products: Frey1

Model: Frey1 mouse PMID:36787362